MCM1 regulon
Saccharomyces cerevisiae S288c, YEASTRACT+

Systematic name: YMR043W
Product: transcription factor MCM1
Targets: 1819 genes: 594 with DNA binding evidence, 1393 with expression evidence, 168 with both
Sign: positive means that the factor raises the gene's expression

EMSA (direct evidence; Zhong 1999, PMID 10568744). Strain S288c. Condition: in vitro. Genes bound (2):
AGA2, ASG7

EMSA (direct evidence; Pic 2000, PMID 10899128). Strain S288c. Condition: SD medium. Genes bound (2):
SWI5, ACE2

Chip-on-chip (direct evidence; Simon 2001, PMID 11572776). Strain S288c. Genes bound (3):
SUR7, YNL058C, SFG1

EMSA (direct evidence; Mai 2002, PMID 11756540). Strain S288c. Condition: YEP (2% Glycerol). Genes bound (2):
MCM7, CLN3

ChIP (direct evidence; Mai 2002, PMID 11756540). Strain S288c. Condition: YEP (2% Glycerol). Genes bound (2):
SWI4, CDC6

ChIP (direct evidence; Mai 2002, PMID 11756540). Strain S288c. Condition: YPD medium; mid-log phase. Genes bound (1):
CLB2

lacZ - wt vs mutant promoter sequence (direct evidence; Turner 2002, PMID 12024015). Strain S288c. Condition: cells grown in rich medium (ariginine-repressing conditions). Genes negatively regulated (1):
ARG1

EMSA (direct evidence; Pramila 2002, PMID 12464633). Strain W303. Condition: In vitro; proteins extracted from cells grown in YPD medium. Genes bound (1):
MCM3

Chip-on-chip (direct evidence; Zeitlinger 2003, PMID 12732146). Strain S288c. Condition: YPD medium + alpha-factor. Genes bound (12):
SWI5, EKI1, MTC6, SPO12, FAR1, YKR040C, UTH1, MFA2, AGA1, ATG19, YER160C, YER159C-A

Chip-on-chip (direct evidence; Zeitlinger 2003, PMID 12732146). Strain S288c. Condition: YPD medium + 1% butanol (filamentous growth). Genes bound (19):
LSM6, RGA2, YHP1, PPN1, CDC20, AGA2, GPA1, SIM1, ELO1, CDC6, STE6, RAX2, CLA4, MON2, MRX6, PCL1, CPR8, NCA2, ORC2

ChIP (direct evidence; Yoon 2004, PMID 15289616). Strain S288c. Condition: cells grown in synthetic medium without arginine, treated with sulfometuron methyl (induction of Gcn4 synthesis by isoleucine-valine starvation). Genes bound (1):
ARG1

Chip-on-chip (direct evidence; Galgoczy 2004, PMID 15604142). Strain S288c. Genes bound (13):
MFA1, STE2, MF(ALPHA)2, AGA2, BAR1, ASG7, SAG1, STE6, STE3, DPS1, AFB1, MFA2, MF(ALPHA)1

DNA footprinting (direct evidence; Lydall 1991, PMID 1752436). Strain S288c. Condition: YPD medium; mid-log phase. Genes positively regulated (1):
SWI5

EMSA (direct evidence; Primig 1991, PMID 1756728). Strain S288c. Condition: in vitro. Genes bound (1):
STE12

Chip-on-chip (direct evidence; Tuch 2008, PMID 18303948). Strain S288c. Genes bound (3):
DPL1, TIP20, KIN4

EMSA (direct evidence; Hwang-Shum 1991, PMID 1905781). Strain S288c. Condition: in vitro. Genes bound (1):
STE2

ChIP (direct evidence; Yoon 2009, PMID 19233144). Strain S288c. Genes bound (2):
ARG1, ARG3

Northern blot - wt vs mutant promoter sequence (direct evidence; Pondugula 2009, PMID 19596791). Strain S288c. Condition: YPD medium; mid-log phase. Genes positively regulated (1):
PHO5

ChIP (direct evidence; Pondugula 2009, PMID 19596791). Strain S288c. Condition: YPD medium; mid-log phase. Genes bound (1):
CLB2

ChIP (direct evidence; Darieva 2010, PMID 20385087). Strain S288c. Genes bound (2):
MCM3, CLB2

EMSA (direct evidence; Darieva 2010, PMID 20385087). Strain S288c. Condition: in vitro. Genes bound (1):
SPO12

Northern blot - wt vs mutant promoter sequence (direct evidence; Hong 2011, PMID 20625780). Strain S288c. Condition: arginine starvation. Genes positively regulated (1):
ARG1

ChIP (direct evidence; Bai 2011, PMID 21596311). Strain S288c. Condition: YPD medium; mid-log phase. Genes bound (1):
CLN2

Fluorescence anisotropy (direct evidence; Zelin 2012, PMID 23022381). Strain S288c. Condition: YPGal medium; mid-log phase. Genes bound (1):
MFA1

ChIP (direct evidence; Shi 2013, PMID 23589851). Strain S288c. Condition: Reductive Building phase. Genes bound (2):
RPL33B, RPS11B

ChIP (direct evidence; Shi 2013, PMID 23589851). Strain S288c. Condition: Batch culture. Genes bound (1):
CLN3

ChIP (direct evidence; Yan 2015, PMID 26082499). Strain S288c. Genes bound (2):
PFK26, MOB1

EMSA (direct evidence; Passmore 1989, PMID 2673922). Strain S288c. Genes bound (1):
CDC28

EMSA (direct evidence; Passmore 1989, PMID 2673922). Strain S288c. Condition: in vitro. Genes bound (2):
STE2, STE6

DNA footprinting (direct evidence; Passmore 1989, PMID 2673922). Strain S288c. Condition: in vitro. Genes bound (1):
MF(ALPHA)1

ChIP (direct evidence; Chang 2017, PMID 28676626). Strain BY4741. Condition: 0.5 M KCl treatment. Genes bound (1):
CIP1

ChIP (direct evidence; PMID 39285615). Strain W303-1a. Condition: SC medium (cell cycle). Genes bound (2):
SRL3, CLN3

DNA footprinting (direct evidence; Ganter 1993, PMID 8263944). Strain S288c. Condition: in vitro. Genes bound (1):
STE2

Library of genomic binding sites (direct evidence; Kuo 1994, PMID 8264602). Strain S288c. Genes bound (3):
DIT2, DIT1, CCP1

Library of genomic binding sites (direct evidence; Kuo 1994, PMID 8264602). Strain S288c. Condition: in vitro. Genes bound (14):
MFA1, STE2, PMA1, SMI1, HSP150, FAR1, GFA1, PCK1, YOX1, MET2, MFA2, PIS1, CLB2, CLN3

lacZ - wt vs mutant promoter sequence (direct evidence; Hagen 1993, PMID 8413280). Strain S288c. Condition: alfa-cells were grown in the presence of pheromone a-factor. Genes positively regulated (1):
STE3

EMSA (direct evidence; Zhong 1997, PMID 9079665). Strain S288c. Condition: in vitro. Genes bound (1):
STE6

EMSA (direct evidence; McInerny 1997, PMID 9171372). Strain S288c. Genes bound (1):
MCM7

EMSA (direct evidence; McInerny 1997, PMID 9171372). Strain S288c. Condition: YC minimal medium. Genes bound (1):
CDC7

Chip-on-chip (direct evidence; Simon 2001, PMID 11572776). Strain S288c. Condition: YPD medium; mid-log phase. Genes bound (34):
SWI5, MFA1, GIN4, HLR1, UTR2, MCM3, SWI4, STE2, MCM6, CDC20, AGA2, ALK1, BUD9, DBF2, SKN1, SPO12, SIM1, ELO1, CDC6, FAR1, BUD4, STE6, PIR1, PIR3, ACE2,
PIG1, MCM5, YRF1-6, PCL1, MFA2, AGA1, MSA1, CLB2, CLN3

Chip-on-chip (direct evidence; Lee 2002, PMID 12399584). Strain S288c. Condition: YPD medium; mid-log phase. Genes bound (87):
YDR042C, SWI5, EKI1, KGD2, NUM1, CSN9, NVJ3, SAC7, YHP1, PPN1, MFA1, GIN4, YDR509W, HLR1, GLY1, YEL045C, IES6, UTR2, SWI4, LSM4, GYP8, STE2, CDC20, YGL114W, AGA2,
ALK1, TFC4, UFD1, SFB3, TRA1, MTC6, SPO12, AIM20, SIM1, RCI37, SEC28, BAR1, ELO1, CDC6, PIR5, JSN1, BUD4, STE6, PIR1, PIR3, MPE1, TOA2, YKR040C, UTH1, RAX2,
ACE2, ATG26, MMR1, VPS63, YPT6, PIG1, MCM5, YML053C, SUR7, YMR253C, CLA4, MON2, MRX6, PCL1, MFA2, YNL058C, OCA2, MSG5, CPR8, AGA1, PUL3, PUL4, MSA1, SFG1, PDE2,
FDH1, YOR389W, YPL278C, YPL277C, MRD1, PIS1, CLB2, CLN3, KIN3, IRC8, YPL276W, FDH2

Chip-on-chip (direct evidence; Harbison 2004, PMID 15343339). Strain S288c. Genes bound (48):
YBR138C, ATG42, RAM1, NUR1, AFR1, RVB1, HST4, SAC7, GIN4, YDR509W, YER158C, GYP8, STE2, BST1, ALK1, DBF2, GPA1, POG1, ELO1, CDC6, PIR5, CIS3, FAR1, STE6, PIR1,
PIR3, YKR040C, UTH1, BET3, MET1, PCK1, COQ5, ZDS2, CDC5, MIX17, EIS1, HOF1, YMR253C, MON2, MRX6, YGP1, YNL058C, OCA2, SCO1, CHS2, PRY1, CHM7, YDR210C-D

Chip-on-chip (direct evidence; Harbison 2004, PMID 15343339). Strain S288c. Condition: YPD medium; mid-log phase. Genes bound (77):
MTF2, SWI5, EKI1, KGD2, NUM1, CSN9, NVJ3, YDR278C, YHP1, PPN1, MFA1, HLR1, GLY1, YEL045C, IES6, UTR2, ERG28, SWI4, LSM4, ARO8, MCM6, CDC20, AGA2, TFC4, UFD1,
PEX35, SFB3, TRA1, MTC6, SPO12, AIM20, SIM1, RCI37, SEC28, RPS24B, BAR1, HSP150, JSN1, BUD4, STB6, MPE1, TOA2, RAX2, ACE2, ATG26, MMR1, PIG1, MCM5, YLR302C, YML053C,
SUR7, CLA4, PCL1, MFA2, MSG5, CPR8, PUL3, PUL4, MSA1, SFG1, FDH1, YOR389W, YPL278C, YPL277C, YPL044C, MRD1, PIS1, CLB2, CLN3, CDC19, KIN3, IAI11, LSM2, TCM62, IRC8,
YPL276W, FDH2

Chip-on-chip (direct evidence; Workman 2006, PMID 16709784). Strain S288c. Genes bound (171):
POP7, PEX32, PEX34, KAR4, FEN2, BPH1, REG1, RAD28, MIX14, SED1, ECM18, SWF1, SWI5, EKI1, PLP1, RVB1, HST4, MET32, CHL4, PEP7, DXO1, CTS2, VPS74, FRQ1, SAC7,
SHE9, YHP1, PPN1, MFA1, TRS31, HLR1, GLY1, IES6, UTR2, VAB2, YEA4, TMA20, ERG28, TPA1, RNR1, SWI4, LSM4, GLC7, GYP8, STE2, EPL1, BUD27, YFH7, PCL10, ITC1,
CDC20, ALK1, TFC4, UFD1, CLB1, YGR126W, PEX35, HIP1, SFB3, TRA1, MTC6, SPO12, CSS1, AIM20, REV7, SIM1, RCI37, SEC28, RPS24B, NEO1, BAR1, ECM25, PIR5, HSP150, RPA34,
PET130, RPC17, SUI2, KCH1, JSN1, BUD4, AIM25, RSM26, FRE2, COS9, STE6, CBT1, NFU1, PTM1, UTH1, BET3, MET1, RPL15A, YLR030W, SPT8, ERG3, RAX2, SEN2, ACE2, ATG26,
MMR1, PIG1, MCM5, YLR287C, RPS22B, SST2, COQ5, ZDS2, YML053C, SUR7, AIM32, TRM12, EIS1, HOF1, TVP18, ABF2, RPL36A, CLA4, PCL1, CSL4, AVT4, MSG5, CPR8, AGA1, PUL3,
PUL4, ATG19, YOL013W-A, ASE1, MSA1, CMR2, ARF3, KIN4, SPS4, SFG1, HSH49, RPA43, RPA190, MSC6, GDS1, FDH1, YOR389W, YPL277C, SAM3, CLN2, BBP1, ENV7, RVB2, PPT2, PXA1,
TFB2, YPL071C, MUK1, NVJ2, YTH1, RPN7, MRD1, PIS1, CLB2, CLN3, CYC3, CDC19, YAR064W, FAT1, IST2, RFC5, BNA3, IRC8, YDR182W-A, HSK3, AMK1

Chip-on-chip (direct evidence; Tuch 2008, PMID 18303948). Strain S288c. Condition: YPD medium or YPD medium + alpha-factor induction. Genes bound (247):
TIM12, PHO3, YBR138C, ATG42, ICS2, AMN1, MCM7, SPB1, AGP1, KCC4, PMP1, HCM1, HO, BSC1, PST2, MRH1, SED1, TVP23, AFR1, MRX16, SWI5, EKI1, RVB1, HST4, SRB7,
GIC2, SAC7, YHP1, PPN1, MFA1, MRPL28, GMC1, GIN4, SNA2, HLR1, FRD1, GLY1, IES6, UTR2, MCM3, IRC22, MNN1, KAP123, SWI4, LSM4, PEA2, SPI1, YER158C, BUR6, CAF16,
GYP8, STE2, BST1, EPL1, BUD27, MDJ1, HSP12, MCM6, CDC20, AGA2, ALK1, PMA1, MSB2, BUD9, TFC4, UFD1, PEX8, PAC10, YGR079W, RPL11B, PIL1, DBF2, VOA1, CLB1, SKN1,
BUB1, CRH1, HIP1, SMI1, BNS1, SCW4, OCA5, WSC4, YHL026C, SNF6, YAP3, YHL008C, NEM1, GPA1, TIM10, STP2, YHR022C, MYO1, SFB3, TRA1, SKG6, PEX28, MTC6, SPO12, AIM20,
SIM1, POG1, PFK26, MOB1, RCI37, SEC28, MAM33, RPS24B, BAR1, ELO1, CDC6, TOH1, ASG7, PIR5, HSP150, CIS3, FAR1, NCA3, ASF1, GRR1, JSN1, BUD4, IME1, RPL43B, STE6,
CBT1, MTR2, ASH1, PIR1, PIR3, SEG2, GFA1, IXR1, YKR041W, UTH1, PAM17, CCP1, GPT2, PCK1, SMF3, EMP70, RAX2, CCW12, HOG1, ZRT2, ACE2, ATG26, MMR1, NDL1, HAP1,
YCS4, PIG1, MCM5, MID2, FKS1, NDI1, YML119W, NTE1, HUG1, SML1, CMP2, YML053C, SUR7, YOX1, CDC5, MIX17, EIS1, HOF1, RPL15B, NCW1, PKR1, CLN1, MLO1, YMR253C, GFD1,
SCW10, FKS3, PEX6, MDJ2, EGT2, CLA4, PCL1, YNL190W, YNL146W, MFA2, ARP5, YNL058C, OCA2, MSG5, CPR8, YNR061C, PUL3, PUL4, HTZ1, PLB3, DDL1, AHC1, HST3, ASE1, MSA1,
DGA1, ENV9, SRL1, SPS4, SFG1, YOR342C, TYE7, REV1, CLN2, BBP1, IQG1, MF(ALPHA)1, MRD1, PIS1, CLB2, TPO3, TDA6, OPT2, YPR196W, CLN3, CYC3, CDC19, PMT2, FUN26, KIN3,
ROX3, RPL32, ECM15, CSG2, SCO1, CHS2, NRG2, TIP1, SLM4, ECM33, PRY1, IRC8, YCR024C-B, YDR524C-B, YGL007C-A, YGL006W-A, YHR022C-A, MCO6, YLR154C-G, YMR001C-A, YML054C-A, AMK1

ChIP-exo (direct evidence; Rossi 2021, PMID 33692541). Strain BY4741. Condition: YPD medium, 25.C. Genes bound (333):
PAU8, PHO3, PHO5, TEF2, YBR138C, ATG42, ICS2, AMN1, TOS1, YSY6, RPS6B, MCM7, KCC4, PGK1, SLM5, PMP1, YCR025C, BUD31, KIN82, HXT15, SSB1, HO, RPL35B, GAL3, SNQ2,
RPL4B, MRH1, TPI1, RPS13, RAD55, SED1, SWI5, EKI1, RVB1, HST4, HTB1, GIC2, YRA1, RPP2B, RVS167, SAC7, APT2, SSN2, YHP1, PPN1, TFB3, MFA1, GIN4, AGE1, API2,
SNA2, HLR1, GLY1, IES6, UTR2, ANP1, UTR5, HYP2, MTC7, MCM3, GCN4, MIT1, TIR1, ZRG8, YER034W, ARB1, PHM8, ARG56, RPS8B, SWI4, SPI1, YER158C, BUR6, GYP8, STE2,
EPL1, BUD27, MDJ1, YFL015C, HSP12, YGL260W, MCM6, RPL1B, RPS2, ARO5, CDC20, RPL28, MMS2, RPL7A, PNC1, AGA2, STT3, ALK1, PMA1, BRP1, SNU71, KSS1, BUD9, TFC4, UFD1,
ERG25, PAC10, YGR079W, PRP31, DBF2, CRH1, TDH3, SMI1, SCW4, YHL041W, RPL8A, WSC4, YHL026C, YHL008C, GPA1, ERG11, TRA1, RPL42B, SKG6, PEX28, MTC6, SPO12, ENO2, CTR2, OYE2,
CSS1, BNR1, AIM20, SIM1, POG1, RHO3, RCI37, RPS24B, RGI2, VHR1, BAR1, CDC6, RPS14B, PIR5, HSP150, CIS3, FAR1, SSY5, DAS1, SPT10, NCA3, PAM16, TDH2, JSN1, BUD4,
RPS4A, HXT16, PAU16, MTR2, ASH1, PIR1, GPM1, YKL097C, CWP2, FBA1, PRY2, YKR041W, UTH1, CCP1, ESL2, PCK1, FRE6, SSA2, PUF3, YEH1, RPL15A, SMF3, MLH2, PDC1, SPT8,
RPL10, RAX2, ARP6, CCW12, HOG1, ACE2, USB1, SLS1, RRN5, YLR156W, YLR159W, YLR161W, YLR162W, RPS31, ATG26, MMR1, YEF3, NDL1, PIG1, MCM5, ECM38, EXG1, ATG39, MRPL15, CHS5,
MID2, RPP0, FKS1, ILV5, PUN1, YLR415C, DIF1, CAR2, PHO84, YML119W, SML1, SUR7, CDC5, PLB2, YMR007W, EIS1, HOF1, YMR122C, NCW1, RPS16A, FDO1, CLN1, TDA1, YME2, FKS3,
GAS1, PEX6, TRF5, CLA4, PCL1, SSB2, RPS3, YNL146W, MFA2, RPL9B, YNL058C, OCA2, VAC7, MSG5, HHT2, RCF2, BUD17, CPR8, DSE4, HXT17, MAN2, HPF1, PPM2, ARG8, RPL18A,
PTH4, SKM1, ZEO1, MHF1, ADH1, ARG1, PLB3, TIR2, AHC1, HST3, ASE1, RPL3, ATG40, PDR5, DFR1, ENV9, SRL1, YTM1, RAX1, YOR302W, CPA1, YOR342C, RPS12, PAU21, PAU22,
DIP5, CLN2, IQG1, CIN2, FLC1, YPL162C, FRK1, RPL5, CAR1, RPS6A, RPS9A, LCL1, LGE1, TEF1, GRS2, MRD1, PIS1, CLB2, NCE102, TPO3, CYC3, CDC19, SSA1, EFB1, KIN3,
ROX3, RPL32, RPS8A, COR1, YBL044W, PRE7, YBL029C-A, RPL4A, SCO1, CHS2, ALG14, YBR071W, SLM4, ECM33, TEC1, SIP4, ARG3, PRY1, PRY3, ICS3, IRC8, YAL067W-A, YCR024C-B, YDR524C-B, YLR156C-A,
YMR001C-A, CMC4, AMK1, YJL077W-B, YLR159C-A, YDR524W-C, RDT1, YJL077W-A

 (Koranda 2000, PMID 10894549). Strain S288c. Genes regulated, sign not stated (3):
SWI5, STE2, CLB2

 (Kumar 2000, PMID 10959837). Strain S288c. Genes regulated, sign not stated (2):
SWI5, CLB2

Microarray analysis - wt vs TF mutant (indirect evidence; Shapira 2004, PMID 15371544). Strain S288c. Genes regulated, sign not stated (8):
SWI5, ALK1, PIR1, PIR3, SUR7, YNL058C, SFG1, CLB2

 (Raithatha 2005, PMID 15654101). Strain S288c. Genes regulated, sign not stated (1):
RNR1

CAT - wt vs mutant promoter sequence (indirect evidence; Gardocki 2005, PMID 15755922). Strain S288c. Condition: Synthetic medium 3% glycerol. Genes positively regulated (1):
PIS1

Northern blot - wt vs TF mutant (indirect evidence; Abraham 2005, PMID 16278448). Strain JM01. Condition: Cultures were grown at 30.C in SD-His-Leu medium to mid-log phase (optical density at 600 nm, approximately 0.6). Cells were  harvested after growth in medium without a high salt level. Genes negatively regulated (2):
SIT1, URA1

Northern blot - wt vs TF mutant (indirect evidence; Abraham 2005, PMID 16278448). Strain JM01. Condition: Cultures were grown at 30.C in SD-His-Leu medium to mid-log phase (optical density at 600 nm, approximately 0.6). Cells were resuspended in dropout medium supplemented with 1.4 M NaCl and grown at 30.C for 1.5 h. Genes negatively regulated (2):
SIT1, URA1

Northern blot - wt vs TF mutant (indirect evidence; Abraham 2005, PMID 16278448). Strain JM01. Condition: Cultures were grown at 30.C in SD-His-Leu medium to mid-log phase (optical density at 600 nm, approximately 0.6). Cells were  harvested after growth in medium without a high salt level. Genes positively regulated (4):
PNC1, RTC3, DAK1, YGP1

Northern blot - wt vs TF mutant (indirect evidence; Abraham 2005, PMID 16278448). Strain JM01. Condition: Cultures were grown at 30.C in SD-His-Leu medium to mid-log phase (optical density at 600 nm, approximately 0.6). Cells were resuspended in dropout medium supplemented with 1.4 M NaCl and grown at 30.C for 1.5 h. Genes positively regulated (4):
PNC1, SPS100, DAK1, YGP1

Northern blot - wt vs TF mutant (indirect evidence; Elble 1991, PMID 1961765). Strain S288c. Condition: Pheromone induction. Genes positively regulated (2):
MFA1, STE2

Microarray analysis - wt vs TF mutant (indirect evidence; Reimand 2010, PMID 20385592). Strain S288c. Condition: YPD medium; mid-log phase. Genes positively regulated (5):
YML116W-A, YML009W-B, YAL056C-A, YAL042C-A, YAL034C-B

Microarray analysis - wt vs TF mutant (indirect evidence; Reimand 2010, PMID 20385592). Strain S288c. Condition: YPD medium; mid-log phase. Genes negatively regulated (2):
YML094C-A, YDR210C-D

GFP - wt vs TF mutant (indirect evidence; Yan 2016, PMID 27010670). Strain S288c. Condition: Heat-shock. Genes negatively regulated (1):
MOB1

Northern blot - wt vs TF overexpression (indirect evidence; Althoefer 1995, PMID 7565744). Strain S288c. Condition: Nodocanazole-arrested cells. Genes positively regulated (4):
SWI5, CLB1, CDC5, CLB2

 (Althoefer 1995, PMID 7565744). Strain S288c. Genes regulated, sign not stated (1):
ACE2

Enzyme activity - wt vs TF mutant (indirect evidence; Messenguy 1993, PMID 8455631). Strain 8534-8c. Condition: Minimal medium. Genes positively regulated (2):
ARG81, CAR1

Northern blot - wt vs TF mutant (indirect evidence; Oehlen 1996, PMID 8649392). Strain S288c. Condition: 15mg/mL nocodazole. Genes positively regulated (1):
STE2

Northern blot - wt vs TF overexpression (indirect evidence; Oehlen 1996, PMID 8649392). Strain S288c. Condition: 3h 37ºC. Genes positively regulated (1):
FAR1

Enzyme activity - wt vs mutant promoter sequence (indirect evidence; Dubois 1997, PMID 9065690). Strain S288c. Condition: Nitrogen starvation. Genes positively regulated (1):
CAR1

lacZ - wt vs TF mutant (indirect evidence; Zhong 1997, PMID 9079665). Strain S288c. Condition: no growth conditions indicated. Genes negatively regulated (4):
MFA1, STE2, BAR1, MFA2

Northern blot - wt vs TF overexpression (indirect evidence; McInerny 1997, PMID 9171372). Strain S288c. Condition: YC minimal medium. Genes positively regulated (3):
SWI4, CDC6, CLN3

 (McInerny 1997, PMID 9171372). Strain S288c. Genes regulated, sign not stated (3):
STE6, STE3, MCM5

 (Szeto 1997, PMID 9271114). Strain S288c. Genes regulated, sign not stated (1):
DPS1

Microarray analysis - WT vs TF Deletion (indirect evidence; Reimand 2010, PMID 20385592). Strain BY4741; S288C; R1158. Condition: Standard YPD conditions Dataset ewxtracted from The Longhorn Array Database (LAD). Transcription factor gene deletion. Genes positively regulated (606):
PHO3, PHO5, VPS15, SND3, TKL2, GRS1, AGP2, YBR134W, CKS1, ADH5, TOS1, GDT1, PGI1, MCM7, KTR3, FTH1, YBR220C, ALG7, ISW1, TSC10, PPS1, SSH1, PHO89, CHA1, PRD1,
APA1, YCL046W, PDI1, YCL041C, HIS4, BIK1, BUD3, YCP4, CIT2, PGK1, YCR013C, CWH43, YCR018C-A, ELO2, IMG1, YCR049C, YCR050C, PWP2, YIH1, CPR4, RSA4, SSK22, ERS1, PAT1, AHC2,
TUP1, ABP1, SSB1, ARF1, COP1, BPL1, CYK3, POL3, YDL096C, PMT1, SUB2, RAD59, YDL057W, NPC2, YDL041W, PRM7, NOP1, SNQ2, YDR034C-A, ENA1, IPT1, RLI1, MSH6, ALT2, TRM1,
ARO1, MTC5, YDR187C, CCT6, CPP2, TCP1, ADK1, SEC26, SWM1, CCC2, CFT1, SUM1, IPK1, ASP1, YDR340W, SVF1, TRP4, MOR1, BCS1, HPT1, RPB7, YDR431W, GPI17, YDR442W, PHO8,
ITR1, SAM2, YDR509W, SMT3, API2, YRF1-1, SIT1, PCM1, POL5, MAK10, GLY1, GDA1, HYP2, SNU13, NPP2, PMI40, PRO3, GCD11, GAL83, YPT31, MXR1, SAH1, FCY2, HMF1, FCY21,
THO1, RNR1, MET6, RAD51, KAP123, SHO1, AVT6, YER138W-A, UBP5, FTR1, YER152C, GCG1, PDA1, SNZ3, SEC53, TUB2, FRS2, LPD1, YFR018C, ATG18, LSB3, RET2, HXK2, ADE57, VRG4,
CHC1, HUR1, SEC27, MRM2, RPS2, HNM1, YGL072C, PYC1, STT3, ALK1, BIL2, ERG4, MSB2, MSP1, ACB1, BUD9, ERG25, ADE6, YGR079W, PDC6, CLB1, YGR115C, YGR122C-A, PEX4, CAF130,
ECL1, CYS4, PTI1, CHO2, NSR1, YGR160W, RTS3, YGR176W, ATF2, UBR1, HGH1, CRH1, PMT6, ADE3, ZPR1, CCH1, YGR219W, TOS2, SDA1, MTM1, BGL2, ERV29, YRF1-3, ARN2, PXP3,
YHL041W, MRP4, ERG11, DED81, THR1, SMF2, SSZ1, DYS1, SAM35, STE12, SFB3, GGA2, TOM71, YCK1, RPC10, YHR145C, RTT107, YHR173C, ENO2, CTR2, OYE2, GND1, GPI16, AIM46, PHO12,
IMD2, YHR219W, SUC2, SMU2, UBP7, CCT2, FLX1, CSM2, FKH1, SIM1, PRM5, HPM1, SEC24, AVT7, THS1, MAM33, RNR3, YIL060W, RGI2, GPP1, MMF1, YKE4, BAR1, MPH1, PAN1,
HYR1, GTT1, YJL225C, OPT1, NUC1, MNN11, ATP12, YJL175W, YJL169W, ERG20, CIS3, IDS2, TIM17, RPE1, YJL119C, PHO86, PRM10, YJL027C, RNR2, RRN7, BBC1, VTC4, YJL007C, OST1, MDE1,
RBH2, CPR7, POL32, SSC1, TAH11, ANB1, KCH1, CCT5, TOR1, LIA1, YJR079W, URA8, ADO1, RSM7, ILM1, EFM3, XPT1, MET5, HIR3, PMT4, YJR146W, HMS2, BAT2, YJR149W, DAN1,
OXP1, UBA1, PTK1, LOT5, FAS1, STE3, MCD4, PIR1, PIR3, RCN1, AVT3, PGM1, RAD27, GFA1, CWP1, SRX1, HOT13, TEF4, DEF1, MMO1, PHD1, YKL030W, MAE1, URA6, MET14,
RSC4, FPT1, DBP7, GAP1, FMP46, TRK2, MRS4, YSR3, TIF1, ECM4, PTR2, BAS1, IRC19, GPI13, SSA2, SPA2, DNM1, AAT2, SMF3, PDC1, YLR046C, ERG3, BMT6, CDC45, YPS3,
YLR126C, PDC5, TIS11, ACS2, ASP3-1, ASP3-2, ASP3-3, ASP3-4, RPS31, SAM1, MDL1, NCW2, PWP1, MSS51, FRE1, CDC42, YLR230W, BNA5, HSP60, GSP1, ACO1, YLR334C, NUP2, YLR339C, RPP0,
GAS2, YLR349W, ILV5, ADE13, ELO3, SEC61, YLR379W, CSR1, PUN1, IMD3, CAR2, MRPL4, RSC9, ERG13, TUB3, PHO84, ZDS2, PML39, ALO1, TUB1, NTE1, IMD4, YMD8, NDC1, TSA1,
YML018C, SPT5, ERG6, PLB2, ANY1, YMR027W, IMP2, YMR046W-A, STV1, FET3, ADH3, MYO5, ASC1, ADE17, POM152, DPI35, YMR158C-A, ERG2, TOM40, ERG12, GAS3, GUA1, TAF7, RRP5, YHM2,
ZRC1, DSK2, LCB1, ADE4, ADH2, YMR304C-A, DIA1, ADH6, YRF1-6, EGT2, EMW1, MRPS18, RPL18B, TOS6, MID1, WSC2, VPS75, SLA2, ZWF1, LAP3, ADE12, PPN2, WHI3, YNL171C, RIA1,
MKT1, RPL9B, SUN4, VAC7, YIP3, YNL043C, NRM1, ACC1, TIM23, ALG12, ABZ1, RSM19, AGA1, FRE4, ENB1, FRE7, GRE2, YOL150C, RPL18A, YOL106W, NDJ1, SDD3, ADH1, PRS5, GPD2,
ARG1, YOL057W, MSE1, TAT2, TOS7, YOL014W, YOL013W-A, HTZ1, HSP10, STI1, OST3, IRC14, DFR1, SRL1, MCH5, SFG1, GNT1, PMT3, MYO2, ALA1, RPA190, GDS1, FIT2, FIT3, YOR385W,
ERR1, YRF1-7, ERR2, DIP5, YAH1, RVB2, FAS2, RPL1A, SAR1, MRN1, PRM4, COX11, DBP1, CAR1, NOG1, SSU1, ALD6, MNN9, CAM1, ERG10, VTC3, IRC15, RRP12, YPR002C-A, AIM45,
RPA135, TIF6, YME1, TAH18, NHP6A, SEC8, YMC1, TKL1, PRE2, YPR136C, MEP3, LOA1, GDH3, BDH2, ERV46, CLN3, CYC3, RBG1, DRS2, PMT2, FUN26, CYS3, RFA1, SEN34, ADE1,
KIN3, PHO11, IMD1, YAR075W, YBL113C, YBL107W-A, MRX3, YBL083C, ALG3, YBL077W, FUI1, HEK2, ALK2, SLA1, GPI18, RCR1, YBR012C, CDS1, YBR032W, HMT1, CSG2, FAT1, RPS11B, ALG14, YBR071W,
ECM33, MIS1, POL30, SCP160, NET1, SMC3, YJL068C, MRPL8, LAS21, BNA3, ZAP1, MHP1, IRC18, KAR2, SDC25, YBR219C, YCL019W, YDR365W-B, YEL076C, YER138C, YGR038C-B, YJR027W, YMR045C, MIP6, YOR343W-B,
YPL257W-B, AAP1, YBR012W-B, YGR161W-B, YLR410W-B, YLL047W

Microarray analysis - WT vs TF Deletion (indirect evidence; Reimand 2010, PMID 20385592). Strain BY4741; S288C; R1158. Condition: Standard YPD conditions Dataset ewxtracted from The Longhorn Array Database (LAD). Transcription factor gene deletion. Genes negatively regulated (766):
VID24, YSA1, MUD1, TPS1, YBR137W, ARA1, RIB7, IFA38, ARL1, TYR1, POP7, SSE2, SWD3, RPS6B, YPC1, RPS9B, YBR190W, SDS24, HPC2, AAG1, MRPS5, TRS20, MTC4, RIB5, POP4,
SHG1, EFM2, UBX7, APE3, BSD2, MAL33, MAL31, COS2, HMLALPHA2, KRR1, FYV5, KAR4, LRE1, KTA1, YCL042W, GLK1, ATG22, RRP7, RVS161, RBP95, HTL1, HSP30, RRP43, PHO87, MATALPHA2,
RAD18, KIN82, HMRA2, HMRA1, YDL242W, ADY3, NOP6, HEM3, DLD2, PAR32, RPN5, YDL129W, VCX1, HNT1, TMA17, SRP14, RPL31A, BDF2, COX9, PEX19, SYO1, YDL062W, STP4, OSH2, MCD1,
SOK1, GCV1, FAL1, YDR029W, MRH1, EHD3, HEM12, DET1, PST1, EMC10, YOS9, RTR2, TPS2, RAD55, PET100, RRP8, RRP1, GIS1, DPB4, YDR133C, TAF12, SWI5, GIR2, ENT5, TAF10,
HSP42, HMO1, SND1, RVB1, YDR222W, YDR230W, PEX5, MET32, HSP78, GLO2, DON1, PMP3, MTH1, NSE3, YDR290W, SRP101, SSD1, DPL1, SUR2, BFR2, TIM11, HXT7, HXT6, HXT3, GGA1,
RRP17, YDR413C, SNX41, RPN9, TIF35, HEH2, STP1, SPP41, PRP3, YDR474C, PUF6, GRX2, QCR7, HSP31, BUD16, PMP2, EDC3, GLC3, GCN4, NOP16, EDC2, PHM8, KRE29, RSM18, PIC2,
GPP2, YER066C-A, RGI1, YER079W, UBP9, PRS2, SWI4, BOI2, SLX8, NSA2, LCP5, COM2, GLC7, YER134C, SPI1, BUR6, ECM32, COS4, AAD6, YFL051C, CAF16, GYP8, HSP12, IES1, LOC1,
NIC96, RPN11, FAR7, UBP6, GSY1, IGD1, ROG3, QCR6, ERJ5, IRC6, PDE1, RAI1, TAN1, EMC4, OST5, EDC1, MIG2, YGL193C, IME4, COX13, CDC55, ROK1, LYS5, CEG1, ARO5,
YGL109W, RPL28, YGL102C, MMS2, ERV14, PRM8, RIM8, RNA15, PNC1, RPL24A, SCL1, PMA1, TFG2, STF2, VMA7, MTL1, THG1, POP6, UFD1, SCM4, PAC10, TWF1, RRP46, SRB5, YGR117C,
NUP57, COG2, YGR126W, YGR127W, UTP8, SYF2, YGR130C, PRE9, LSB1, YGR137W, TPO2, YGR139W, SKN1, ENP2, RPL24B, RBG2, QCR9, PDX1, FYV8, YPP1, YGR237C, SOL4, RIE1, NOP19, PUP2,
RTT102, CAB4, PXR1, UPA1, ZUO1, MAL11, COS6, DFP4, SNF6, AIM17, OTU2, PRS3, ETP1, YAP3, YHL008C, ARD1, YSC83, INM1, VMA22, RRP3, SSF1, PCL5, NMD2, LRP1, RTC3,
RPF1, HXT4, AHT1, SET1, ARO9, RPL42B, IMP3, MPC2, EGD2, UTP9, PPX1, YIL165C, TPM2, OM45, RRT14, POG1, HIS5, POR2, PFK26, SLM1, FMC1, FYV10, AIM19, RCI37, YRB2,
APQ12, CST6, VID28, SNL1, DJP1, IST3, STS1, YIR016W, INA22, DAL7, LYS1, NRE1, YIR043C, YIR044C, ACO2, YJL193W, RPL39, BUD19, HAL5, TPK1, YJL152W, SNA3, RPA34, IRC9, YAK1,
RPS21B, ALB1, NCA3, YJL017W, TPH3, PRE3, ISY1, PTK2, STE18, YJR096W, ABM1, PXP2, RSF2, YRA2, MTR2, SNU114, RPS27A, MCR1, DBR1, LTV1, MRP8, APL2, RMA1, YKL131W, MYO3,
RRN3, SRP21, HAP4, YPF1, UTP11, MTC2, YKL091C, MDH1, SMY1, AAN1, MUD2, YKL069W, MSN4, YKL053W, ASK1, SFK1, CSE4, PRI2, NFU1, MAK11, HCS1, ARC19, MRT4, BYE1, MIC60,
VPS51, NTR2, GLG1, YKR075C, SKG1, YLL066C, SDH2, UBI4, ISA1, HSP104, POM33, KNS1, COX19, SDO1, SNF7, RPL15A, RSC58, SPC3, FYV7, BUD20, REX3, CLF1, ZRT2, GID11, YLR152C,
SEC10, YLR171W, YLR177W, TFS1, UPS1, YKE2, COQ9, QRI5, ENT2, RSA3, YLR225C, YLR257W, GSY2, BOP2, DCS1, CMG1, YLR278C, YLR280C, SEC72, YLR294C, ATP14, YLR297W, YHC1, UBC12, IMH1,
ATG39, RPL38, YLR326W, TMA10, YLR374C, STP3, REH1, YLR402W, SFP1, ECM30, LSM3, NGK1, FPR4, YLR458W, COS3, MSC1, GTR1, NDI1, YML119W, VAN1, CTK3, TSL1, ARG81, GIM5, UTP14,
YML090W, WAR1, FPR3, MFT1, SPC2, YML053C, PPZ1, TAF11, GIS4, TRM12, GLO1, TAF4, YMR007W, ADI1, BUD22, CSI1, EIS1, MSN2, CCS1, MCM1, FAR3, ARG7, AEP1, ABF2, SDD2,
VPS20, ISF1, YMR090W, SRT1, YMR103C, YPK2, PGM2, MED11, RPL15B, PKR1, JLP2, GAT2, SIP5, NDE1, EAR1, YMR181C, RPL36A, ICY1, ORA1, TRI1, RNH1, GAD1, HOR7, COX7, TIF11,
SAP30, TMA23, SCS7, PRM15, ATR2, NGL2, LIP1, PRE5, YMR320W, COS1, KRI1, CAF40, GOR1, LYP1, YNL266W, IST1, PDR17, LTO1, GIS2, YNL234W, CSL4, IES2, YNL190W, BNI5, RPL42A,
YGP1, PGA1, NSG2, YNL150W, PGA2, NOP15, LEU4, END3, SAL1, TPM1, MKS1, IMP4, MSK1, COG5, SNI445, ALG11, EFM6, YNL018C, YNL011C, SIS1, CIT1, RPC34, SWM2, VPS27, ATG3,
ARE2, YNR025C, SEC12, SOL1, ARC35, DBP6, ESF2, HOL1, YNR066C, BSC5, YNR071C, HPF1, DCP1, BSC6, PFK27, RPS19A, MCH4, YOL118C, PTH4, ZEO1, INO4, IZH4, TRM10, THP1, SDH5,
RTG1, INP54, GPM3, PSH1, AIM39, DDR2, RRT8, YOL046C, NTG2, NGL1, NOP12, PRE6, OPI10, TLG2, PLB3, MDM12, COQ10, PFA4, PHO80, TSR3, ROD1, DDL1, SHE4, PEP12, CKB2,
WHI2, IRC23, STD1, ETT1, VHS3, NOB1, ASE1, CKA2, CYT1, VPS5, VAM10, UFE1, SKI7, RTS2, BUD21, DIA2, VPS21, ECM3, ARF3, ULS1, PEX27, TOA1, HIS3, YOR203W, STE4,
AIM41, RCN2, ODC2, YOR225W, ISU2, MCP1, YOR238W, MET7, ESA1, CLP1, TUM1, TMA16, OSW1, RPN8, GPN2, YOR263C, RBL2, HRK1, TPO4, MOD5, HEM4, FSH3, PLP2, YOR282W, HUA2,
RDL2, RRP36, YOR289W, YOR292C, MUM3, MBF1, CPA1, FAA1, YOR338W, RPA43, YOR342C, TYE7, MEK1, RDR1, FDH1, FEX1, HSP32, FEX2, PBI1, KEL3, CUB1, APM1, RPL36B, YPL247C, SRP68,
YAR1, YPL238C, USV1, YPL229W, CET1, FLC1, THI6, LEA1, IPL1, PGC1, YPL205C, HRR25, AFT2, ETL1, OXR1, RSA1, PRM3, MIY2, GUP2, POS5, UIP4, YPL182C, CTI6, NIP100, PET20,
NOP53, POC4, TAF14, DPC25, YPL088W, YDC1, CWC27, PDR12, KTR6, ARL3, DIG1, MET31, YPL035C, CIP1, TAF3, LSP1, HAA1, DSS4, ATP20, VMA13, RPL43A, THP3, JID1, YPR063C, OPY2,
RPN7, RPS23B, RPO26, BDH1, GCV3, YAL037W, SAW1, MAK16, UIP3, KTD1, DFP2, YAR030C, ROX3, HOI1, YBL070C, AST1, PRX1, ECM13, RPL19B, UGA2, HHT1, GRX7, RFS1, YRO2, PRP6,
MUM2, CNM1, ECM2, TIP1, YJL086C, IML2, DLS1, BET4, YPL276W, FDH2, YGR109W-B, YHL009W-A, YIL171W, YJL114W, YML100W-A, HXT12
